Ganglioside GT1c(d18:0)

SwissLipids class SLM:000758610.
Synonyms: beta-D-galactosyl-(1->3)-N-acetyl-beta-D-galactosaminyl-(1->4)-[N-acetyl-alpha-neuraminosyl-(2->8)-N-acetyl-alpha-neuraminosyl-(2->8)-N-acetyl-alpha-neuraminosyl-(2->3)]-beta-D-galactosyl-(1->4)-beta-D-glucosyl-(1<->1')-ceramide(d18:0)(3-)
Parent class: Ganglioside GT1c
Formula: C78H129N5O47R
SMILES: [C@@]1(O[C@]([C@@H]([C@H](C1)O)NC(C)=O)([C@@H]([C@H](O[C@]2(O[C@]([C@@H]([C@H](C2)O)NC(C)=O)([C@@H]([C@@H](CO)O[C@]3(O[C@]([C@@H]([C@H](C3)O)NC(C)=O)([C@@H]([C@@H](CO)O)O)[H])C(=O)[O-])O)[H])C(=O)[O-])CO)O)[H])(C([O-])=O)O[C@H]4[C@H]([C@H](O[C@H]([C@@H]4O)O[C@@H]5[C@H](O[C@@H](OC[C@@H]([C@@H](CCCCCCCCCCCCCCC)O)NC(=O)*)[C@@H]([C@H]5O)O)CO)CO)O[C@H]6[C@@H]([C@H]([C@@H](O)[C@H](O6)CO)O[C@H]7[C@@H]([C@@H](O)[C@H]([C@H](O7)CO)O)O)NC(C)=O
ChEBI: CHEBI:141744
Lipid structures in the class: 85